# Proteasome-associated autoinflammatory syndrome
KEGG disease H02532
Category: Immune system disease

Proteasome-associated autoinflammatory syndrome (PRAAS) is also known as Chronic atypical neutrophilic dermatosis with lipodystrophy and elevated temperature (CANDLE). PRAAS is a rare autoinflammatory interferonopathy caused by loss-of-function mutations in proteasome genes. In contrast to what occurs in many other autoinflammatory diseases, patients with PRAAS do not respond to IL-1 inhibition.

Genes
- (PRAAS1) PSMB8 (proteasome 20S subunit beta 8)
- (PRAAS2) POMP (proteasome maturation protein)
- (PRAAS3) PSMB4 (proteasome 20S subunit beta 4)
- (PRAAS3/PRAAS6) PSMB9 (proteasome 20S subunit beta 9)
- (PRAAS4) PSMG2 (proteasome assembly chaperone 2)
- (PRAAS5) PSMB10 (proteasome 20S subunit beta 10)

Pathways
- Proteasome (hsa03050)

Subgroups
- Autoinflammation lipodystrophy and dermatosis syndrome

Classification
- Human diseases in ICD-11 classification > 04 Diseases of the immune system > Autoinflammatory disorders > 4A60  Monogenic autoinflammatory syndromes

Cross-references
- ICD-11: 4A60.Y
- MeSH: D056660
- OMIM: 256040 618048 617591 619183 619175 620796

References
- Arima K et al. Proteasome assembly defect due to a proteasome subunit beta type 8 (PSMB8) mutation causes the autoinflammatory disorder, Nakajo-Nishimura syndrome. Proc Natl Acad Sci U S A 108:14914-9 (2011) doi:10.1073/pnas.1106015108
- Brehm A et al. Additive loss-of-function proteasome subunit mutations in CANDLE/PRAAS patients promote type I IFN production. J Clin Invest 125:4196-211 (2015) PMID:26524591 [PRAAS1 PRAAS3]
- Poli MC et al. Heterozygous Truncating Variants in POMP Escape Nonsense-Mediated Decay and Cause a Unique Immune Dysregulatory Syndrome. Am J Hum Genet 102:1126-1142 (2018) PMID:29805043 [PRAAS2]
- de Jesus AA et al. Novel proteasome assembly chaperone mutations in PSMG2/PAC2 cause the autoinflammatory interferonopathy CANDLE/PRAAS4. J Allergy Clin Immunol 143:1939-1943.e8 (2019) PMID:30664889 [PRAAS4]
- Sarrabay G et al. PSMB10, the last immunoproteasome gene missing for PRAAS. J Allergy Clin Immunol 145:1015-1017.e6 (2020) PMID:31783057 [PRAAS5]
- Kanazawa N et al. Heterozygous missense variant of the proteasome subunit beta-type 9 causes neonatal-onset autoinflammation and immunodeficiency. Nat Commun 12:6819 (2021) PMID:34819510 [PRAAS6]
